MetaCyc pathway: (-)-glycinol biosynthesis

8 reactions in ModelSEED biochemistry, ordered through shared intermediates.

1. rxn04458 | formononetin,NADPH:oxygen oxidoreductase (2'-hydroxylating) | NADPH + O2 + H+ + Daidzein => H2O + NADP + 2'-Hydroxydaidzein | EC 1.14.13.89
2. rxn43745 | unnamed reaction | O2 + Daidzein + Reduced flavin <=> H2O + Flavin
3. rxn45015 | unnamed reaction | NADP + (3R)-3-(2,4-dihydroxyphenyl)-3,4-dihydro-2H-1-benzopyran-4,7-diol <=> NADPH + H+ + 2'-Hydroxydihydrodaidzein | dG'0 2.1 +/- 0.4 kcal/mol (eQuilibrator)
4. rxn02784 | 2'-hydroxy-2,3-dihydrodaidzein:NADP+ 2-oxidoreductase | NADP + 2'-Hydroxydihydrodaidzein <=> NADPH + 2 H+ + 2'-Hydroxydaidzein | EC 1.3.1.51
5. rxn46073 | unnamed reaction | (3R)-3-(2,4-dihydroxyphenyl)-3,4-dihydro-2H-1-benzopyran-4,7-diol => H2O + (6aR,11aR)-3,9-Dihydroxypterocarpan
6. rxn02470 | (6aR,11aR)-3,9-dihydroxypterocarpan,NADPH:oxygen oxidoreductase (6a-hydroxylating) | NADPH + O2 + H+ + (6aR,11aR)-3,9-Dihydroxypterocarpan => H2O + NADP + (-)-Glycinol | EC 1.14.13.28
7. rxn07542 | (6aR,11aR)-3,9-dihydroxypterocarpan:NADP+ 2'-oxidoreductase | NADPH + H+ + 2'-Hydroxydihydrodaidzein => H2O + NADP + (6aR,11aR)-3,9-Dihydroxypterocarpan | EC 1.1.1.246
8. rxn42651 | unnamed reaction | O2 + (6aR,11aR)-3,9-Dihydroxypterocarpan + Reduced flavin <=> H2O + H+ + (-)-Glycinol + Flavin | EC 1.14.14.93

Classes: Isoflavonoid Phytoalexin Biosynthesis; Isoflavonoid Biosynthesis; Phytoalexin Biosynthesis; Flavonoid Biosynthesis; Phenylpropanoid Derivative Biosynthesis; Secondary Metabolite Biosynthesis

Contained in: superpathway of pterocarpan biosynthesis (via daidzein)